MNXR161028: Phospholipase A2(C16:0,C16:0)

Reaction: hexadecanoate + Lysophosphatidyl ethanolamine(plasmodium,C16:0) = Phosphatidyl ethanolamine(plasmodium,C16:0,C16:0) + H2O
Not balanced or not checked.

The same reaction in each source database:
- BiGG PLA2_1_16_0_16_0 (Phospholipase A2(C16:0,C16:0)): H+ + Hexadecanoate (n-C16:0) + Lysophosphatidyl ethanolamine(plasmodium,C16:0) = H2O H2O + Phosphatidyl ethanolamine(plasmodium,C16:0,C16:0)
